7-cyano-7-deazaguanine biosynthesis in Aliivibrio fischeri (strain MJ11) (Vibrio fischeri)

Class: Purine metabolism

Member: 7-cyano-7-deazaguanine synthase, gene queC (VFMJ11_1683), UniProt B5FF08, EC 6.3.4.20
  7-carboxy-7-carbaguanine + NH4(+) + 2 ATP => 7-cyano-7-carbaguanine + 2 AMP + 2 diphosphate + 2 H(+) [RHEA:27982]
  7-carboxy-7-carbaguanine + ATP + H(+) => 7-carboxyadenylyl-7-carbaguanine + diphosphate [RHEA:85175]
  7-carboxyadenylyl-7-carbaguanine + NH4(+) => 7-amido-7-carbaguanine + AMP + 2 H(+) [RHEA:85179]
  7-amido-7-carbaguanine + ATP => 7-iminomethyladenylyl-7-carbaguanine + diphosphate [RHEA:85183]
  7-iminomethyladenylyl-7-carbaguanine => 7-cyano-7-carbaguanine + AMP + H(+) [RHEA:85187]
  Cofactors: Zn(2+)
  Evidence for the pathway: by sequence model
